RPL37A: pathway-derived functional interactions
Reactome functional interaction network. Organism: Homo sapiens.

RPL37A acts on [catalysis, same complex, shared input] EEF1A1.
RPL37A acts on [catalysis] EIF2S1, EIF2S2, EIF2S3.
RPL37A acts on and is acted on by [catalysis, same complex, shared input] FAU, RPL10, RPL10A, RPL11, RPL12, RPL13, RPL13A, RPL14, RPL15, RPL17, RPL18, RPL18A, RPL19, RPL21, RPL22, RPL23, RPL23A, RPL24, RPL26, RPL27, RPL27A, RPL28, RPL29, RPL3, RPL30, RPL31, RPL32, RPL34, RPL35, RPL35A, RPL36, RPL36A, RPL37, RPL38, RPL39, RPL4, RPL41, RPL5, RPL6, RPL7, RPL7A, RPL8, RPL9, RPLP0, RPLP1, RPLP2, RPS10, RPS11, RPS12, RPS13, RPS14, RPS15, RPS15A, RPS16, RPS17, RPS18, RPS19, RPS2, RPS20, RPS21, RPS23, RPS24, RPS25, RPS26, RPS27, RPS27A, RPS28, RPS29, RPS3, RPS3A, RPS4X, RPS4Y1, RPS5, RPS6, RPS7, RPS8, RPS9, RPSA, UBA52.
RPL37A is acted on by [activation] DNAJC3, GRSF1.
RPL37A is acted on by [catalysis, same complex, shared input] SECISBP2.
RPL37A is acted on by [catalysis] SEC11A, SEC11C, SPCS1, SPCS2, SPCS3.
RPL37A is functionally linked, without direction, to [same complex, shared input] CASC3, DDOST, EEFSEC, EIF4A3, EIF4G1, EIF5B, ETF1, GSPT1, GSPT2, IMPACT, MAGOH, MAGOHB, NCBP1, NCBP2, PABPC1, PPP2CA, PPP2R1A, PPP2R2A, RBM8A, RNPS1, RPN1, RPN2, SEC61B, SEC61G, SMG1, SMG5, SMG6, SMG7, SMG8, SMG9, SRP14, SRP19, SRP54, SRP68, SRP72, SRP9, SRPRA, SRPRB, SSR1, SSR2, SSR3, SSR4, TRAM1, UPF1, UPF2, UPF3A, UPF3B.
RPL37A is functionally linked, without direction, to [same complex] EIF2AK4, GCN1.
RPL37A is functionally linked, without direction, to [shared input] DCP1A, EEF2, EIF1AX, PNRC2.